Reaction: (3R)-hydroxy-(7Z,10Z,13Z,16Z)-docosatetraenoyl-CoA + NADP(+) = H(+) + (7Z,10Z,13Z,16Z)-3-oxodocosatetraenoyl-CoA + NADPH
Mass and charge balanced.
Compounds:
- (3R)-hydroxy-(7Z,10Z,13Z,16Z)-docosatetraenoyl-CoA (MNXM145827; chebi:76415), C43H66N7O18P3S, charge -4, SMILES CCCCC/C=C\C/C=C\C/C=C\C/C=C\CCC[C@@H](O)CC(=O)SCCNC(=O)CCNC(=O)[C@H](O)C(C)(C)COP(=O)([O-])OP(=O)([O-])OC[C@H]1O[C@@H](N2C=NC3=C2N=CN=C3N)[C@H](O)[C@@H]1OP(=O)([O-])[O-]
- NADP(+) (MNXM5; chebi:58349), C21H25N7O17P3, charge -3, SMILES NC(=O)C1=CC=C[N+]([C@@H]2O[C@H](COP(=O)([O-])OP(=O)([O-])OC[C@H]3O[C@@H](N4C=NC5=C4N=CN=C5N)[C@H](OP(=O)([O-])[O-])[C@@H]3O)[C@@H](O)[C@H]2O)=C1
- H(+) (MNXM1; mnx:PROTON), H, charge 1, SMILES [H+]
- (7Z,10Z,13Z,16Z)-3-oxodocosatetraenoyl-CoA (MNXM31378; chebi:73852), C43H64N7O18P3S, charge -4, SMILES CCCCC/C=C\C/C=C\C/C=C\C/C=C\CCCC(=O)CC(=O)SCCNC(=O)CCNC(=O)[C@H](O)C(C)(C)COP(=O)([O-])OP(=O)([O-])OC[C@H]1O[C@@H](N2C=NC3=C2N=CN=C3N)[C@H](O)[C@@H]1OP(=O)([O-])[O-]
- NADPH (MNXM738702; chebi:57783), C21H26N7O17P3, charge -4, SMILES NC(=O)C1=CN([C@@H]2O[C@H](COP(=O)([O-])OP(=O)([O-])OC[C@H]3O[C@@H](N4C=NC5=C4N=CN=C5N)[C@H](OP(=O)([O-])[O-])[C@@H]3O)[C@@H](O)[C@H]2O)C=CC1

The same reaction in each source database:
- MetaCyc: (3R,7Z,10Z,13Z,16Z)-3-hydroxydocosatetraenoyl-CoA + NADP+ <= (7Z,10Z,13Z,16Z)-3-oxodocosatetraenoyl-CoA + NADPH + H+
- Rhea: (7Z,10Z,13Z,16Z)-3-oxodocosatetraenoyl-CoA + NADPH + H(+) = (3R)-hydroxy-(7Z,10Z,13Z,16Z)-docosatetraenoyl-CoA + NADP(+)
- ModelSEED: NADP + (3R)-hydroxyadrenoyl-CoA = NADPH + H+ + (7Z,10Z,13Z,16Z)-3-oxodocosa-7,10,13,16-tetraenoyl-CoA

Names: very-long-chain 3-oxoacyl-CoA reductase
EC numbers: 1.1.1.330 (very-long-chain 3-oxoacyl-CoA reductase)
Source identifiers: MetaCyc RXN-16112, Rhea 39323, ModelSEED rxn47687
MetaNetX MNXR119860
